One subsystem of iECSE_1348, a genome-scale metabolic model of Escherichia coli SE11: 10 reactions and 13 genes.

1. Alanine racemase, EC 5.1.1.1
   L-Alanine ⇌ D-Alanine  (cytosol)
   Genes: ECSE_1238 or ECSE_4346

2. D-Amino acid dehydrogenase, EC 1.4.99.1
   D-Alanine + FAD + H2O → FADH2 + Ammonium + Pyruvate  (cytosol)
   Genes: ECSE_1237

3. L-alanine transaminase, EC 2.6.1.2
   2-Oxoglutarate + L-Alanine ⇌ L-Glutamate + Pyruvate  (cytosol)
   Genes: ECSE_2547 or ECSE_2676

4. Aspartate transaminase, EC 2.6.1.1
   2-Oxoglutarate + L-Aspartate ⇌ L-Glutamate + Oxaloacetate  (cytosol)
   Genes: ECSE_0987

5. L-asparaginase, EC 3.5.1.38, 3.5.5.4, 3.5.1.1
   L-Asparagine + H2O → L-Aspartate + Ammonium  (periplasm)
   Genes: ECSE_3225

6. Valine-pyruvate aminotransferase, EC 2.6.1.66
   3-Methyl-2-oxobutanoate + L-Alanine → Pyruvate + L-Valine  (cytosol)
   Genes: ECSE_3848

7. L-asparaginase, EC 3.5.1.38, 3.5.5.4, 3.5.1.1
   L-Asparagine + H2O → L-Aspartate + Ammonium  (cytosol)
   Genes: ECSE_1938 or ECSE_0886

8. Asparagine synthase (glutamine-hydrolysing), EC 6.3.5.4
   L-Aspartate + ATP + L-Glutamine + H2O → AMP + L-Asparagine + L-Glutamate + H+ + Diphosphate  (cytosol)
   Genes: ECSE_0734

9. Asparagine synthetase, EC 6.3.1.1, 6.3.5.4
   L-Aspartate + ATP + Ammonium → AMP + L-Asparagine + H+ + Diphosphate  (cytosol)
   Genes: ECSE_4034

10. L-aspartase, EC 4.3.1.1
   L-Aspartate → Fumarate + Ammonium  (cytosol)
   Genes: ECSE_4438

Subsystem: Alanine and Aspartate Metabolism